MNXR201780: reaction in the MetaNetX namespace

Reaction: NADH (MNXM10) + 6-hydroxyphenazine-1-carboxylate (MNXM1377776) + 2 H(+) (MNXM1) + O2 (MNXM735438) = 1,6-dihydroxyphenazine (MNXM1377720) + CO2 (MNXM13) + NAD(+) (MNXM8) + H2O (WATER)
Mass and charge balanced.
Compounds:
- NADH (MNXM10; chebi:57945), C21H27N7O14P2, charge -2, SMILES NC(=O)C1=CN([C@@H]2O[C@H](COP(=O)([O-])OP(=O)([O-])OC[C@H]3O[C@@H](N4C=NC5=C4N=CN=C5N)[C@H](O)[C@@H]3O)[C@@H](O)[C@H]2O)C=CC1
- 6-hydroxyphenazine-1-carboxylate (MNXM1377776; chebi:192496), C13H7N2O3, charge -1, SMILES O=C([O-])C1=CC=CC2=C1N=C1C=CC=C(O)C1=N2
- H(+) (MNXM1; mnx:PROTON), H, charge 1, SMILES [H+]
- O2 (MNXM735438; chebi:15379), O2, charge 0, SMILES O=O
- 1,6-dihydroxyphenazine (MNXM1377720; chebi:192365), C12H8N2O2, charge 0, SMILES OC1=CC=CC2=NC3=C(C=CC=C3O)N=C12
- CO2 (MNXM13; chebi:16526), CO2, charge 0, SMILES O=C=O
- NAD(+) (MNXM8; chebi:57540), C21H26N7O14P2, charge -1, SMILES NC(=O)C1=CC=C[N+]([C@@H]2O[C@H](COP(=O)([O-])OP(=O)([O-])OC[C@H]3O[C@@H](N4C=NC5=C4N=CN=C5N)[C@H](O)[C@@H]3O)[C@@H](O)[C@H]2O)=C1
- H2O (WATER; mnx:WATER), H2O, charge 0, SMILES [H]O[H]

The same reaction in each source database:
- Rhea 72671: 6-hydroxyphenazine-1-carboxylate + NADH + O2 + 2 H(+) = 1,6-dihydroxyphenazine + CO2 + NAD(+) + H2O
